Reaction: UDP + fagopyritol B1 + H(+) = UDP-alpha-D-galactose + 1D-chiro-inositol
Mass and charge balanced.

The same reaction in each source database:
- MetaCyc: UDP-alpha-D-galactose + 1D-chiro-inositol => H+ + fagopyritol B1 + UDP
- ModelSEED: UDP-galactose + D-chiro-Inositol = UDP + 2-O-alpha-D-galactopyranosyl-D-chiro-inositol
- ModelSEED: D-chiro-Inositol + UDP-D-galactopyranose = UDP + 2-O-alpha-D-galactopyranosyl-D-chiro-inositol

Names: RXN-8435.c
EC numbers: 2.4.1; 2.4.1.-
Source identifiers: MetaCyc RXN-8435, ModelSEED rxn24921, ModelSEED rxn42867
MetaNetX MNXR122327
